ABCC2: innate immunity interactions
Curated in InnateDB. Organism: Homo sapiens.

- ABCC2 physically associates with NFKB1 (physical association; NFKB1 DNA). coimmunoprecipitation, epithelial cell, embryonic kidney cell line, PMID 21988832